Glyoxylate and dicarboxylate metabolism - Homo sapiens (human)
KEGG pathway hsa00630
Organism: Homo sapiens (human) (Eukaryotes > Animals > Mammals > Primates)
Class: Metabolism > Carbohydrate metabolism

Propanoyl-CoA metabolism, propanoyl-CoA => succinyl-CoA (module M00741, complete in this genome)
Step 1: Propanoyl-CoA => (S)-Methylmalonyl-CoA. ATP + Propanoyl-CoA + HCO3- <=> ADP + Orthophosphate + (S)-Methylmalonyl-CoA (R01859, EC 6.4.1.3). Catalysed by propionyl-CoA carboxylase alpha subunit: PCCA (5095); propionyl-CoA carboxylase beta subunit: PCCB (5096).
Step 2: (S)-Methylmalonyl-CoA => (R)-Methylmalonyl-CoA. (R)-Methylmalonyl-CoA <=> (S)-Methylmalonyl-CoA (R02765, EC 5.1.99.1). Catalysed by methylmalonyl-CoA/ethylmalonyl-CoA epimerase: MCEE (84693).
Step 3: (R)-Methylmalonyl-CoA <=> Succinyl-CoA (R00833, EC 5.4.99.2). Catalysed by methylmalonyl-CoA mutase: MMUT (4594).

Photorespiration (module M00532, partly present)
Step 1: D-Ribulose 1,5-bisphosphate => 2-Phosphoglycolate + 3-Phospho-D-glycerate. Reaction R03140. No gene is listed for this step.
Step 2: 2-Phosphoglycolate => Glycolate. 2-Phosphoglycolate + H2O <=> Glycolate + Orthophosphate (R01334, EC 3.1.3.18). Catalysed by phosphoglycolate phosphatase: PGP (283871).
Step 3: Glycolate + Oxygen <=> Glyoxylate + Hydrogen peroxide (R00475, EC 1.1.3.15). Catalysed by (S)-2-hydroxy-acid oxidase: HAO2 (51179), HAO1 (54363).
Step 4: Hydrogen peroxide => Oxygen. 2 Hydrogen peroxide <=> Oxygen + 2 H2O (R00009, EC 1.11.1.6). Catalysed by catalase: CAT (847).
Step 5: From the product of step 3: Glyoxylate + L-Glutamate => 2-Oxoglutarate + Glycine. Glycine + 2-Oxoglutarate <=> Glyoxylate + L-Glutamate (R00372, EC 2.6.1.44). Catalysed by alanine-glyoxylate transaminase / (R)-3-amino-2-methylpropionate-pyruvate transaminase: AGXT2 (64902); alanine-glyoxylate transaminase / serine-glyoxylate transaminase / serine-pyruvate transaminase: AGXT (189).
* Alternative to step 5: Glyoxylate => Glycine. L-Alanine + Glyoxylate <=> Pyruvate + Glycine (R00369, EC 2.6.1.44). Catalysed by alanine-glyoxylate transaminase / (R)-3-amino-2-methylpropionate-pyruvate transaminase: AGXT2; alanine-glyoxylate transaminase / serine-glyoxylate transaminase / serine-pyruvate transaminase: AGXT.
Step 6: Glycine => L-Serine. 5,10-Methylenetetrahydrofolate + Glycine + H2O <=> Tetrahydrofolate + L-Serine (R00945, EC 2.1.2.1). Catalysed by glycine hydroxymethyltransferase: SHMT1 (6470), SHMT2 (6472).
Step 7: L-Serine + Glyoxylate <=> Hydroxypyruvate + Glycine (R00588, EC 2.6.1.45). Catalysed by alanine-glyoxylate transaminase / serine-glyoxylate transaminase / serine-pyruvate transaminase: AGXT.
Step 8: Hydroxypyruvate => D-Glycerate. D-Glycerate + NAD+ <=> Hydroxypyruvate + NADH + H+ (R01388, EC 1.1.1.81). Catalysed by glyoxylate/hydroxypyruvate reductase: GRHPR (9380). Alternatively: D-Glycerate + NADP+ <=> Hydroxypyruvate + NADPH + H+ (R01392, EC 1.1.1.79, 1.1.1.81). Catalysed by glyoxylate/hydroxypyruvate reductase: GRHPR.
Step 9: D-Glycerate => 3-Phospho-D-glycerate. Reaction R01514. No gene is listed for this step.
Step 10: From the product of step 7: Glycine => Ammonia. Glycine + Tetrahydrofolate + NAD+ <=> 5,10-Methylenetetrahydrofolate + Ammonia + CO2 + NADH + H+ (R01221, EC 1.4.1.27). Catalysed by glycine cleavage system P protein (glycine dehydrogenase): GLDC (2731); dihydrolipoyl dehydrogenase: DLD (1738); glycine cleavage system T protein (aminomethyltransferase): AMT (275); glycine cleavage system H protein: GCSH (2653).

Glyoxylate cycle (module M00012, partly present)
Step 1: Acetyl-CoA + Oxaloacetate <=> Citrate. Citrate + CoA <=> Acetyl-CoA + H2O + Oxaloacetate (R00351, EC 2.3.3.1). Catalysed by citrate synthase: CS (1431).
Step 2: Citrate <=> cis-Aconitate. Citrate <=> cis-Aconitate + H2O (R01325, EC 4.2.1.3). Catalysed by aconitate hydratase: ACO1 (48), ACO2 (50).
Step 3: cis-Aconitate <=> Isocitrate. Isocitrate <=> cis-Aconitate + H2O (R01900, EC 4.2.1.3). Catalysed by aconitate hydratase: ACO1, ACO2.
Step 4: Isocitrate => Glyoxylate. Reaction R00479. No gene is listed for this step.
Step 5: Acetyl-CoA + Glyoxylate => (S)-Malate. Reaction R00472 or R00473 then R10612. No gene is listed for this step.
Step 6: (S)-Malate <=> Oxaloacetate. (S)-Malate + NAD+ <=> Oxaloacetate + NADH + H+ (R00342, EC 1.1.1.37). Catalysed by malate dehydrogenase: MDH1 (4190); malate dehydrogenase: MDH2 (4191).

Further reactions
* Acetyl-CoA => Acetoacetyl-CoA. 2 Acetyl-CoA <=> CoA + Acetoacetyl-CoA (R00238, EC 2.3.1.9). Catalysed by acetyl-CoA C-acetyltransferase: ACAT1 (38), ACAT2 (39).
* (2S)-Ethylmalonyl-CoA <=> (2R)-Ethylmalonyl-CoA (R09979, EC 5.1.99.1). Catalysed by methylmalonyl-CoA/ethylmalonyl-CoA epimerase: MCEE.
* Glycolate <=> Glyoxylate. Glycolate + NADP+ <=> Glyoxylate + NADPH + H+ (R00465, EC 1.1.1.79). Catalysed by glyoxylate/hydroxypyruvate reductase: GRHPR.
* L-Glutamate => L-Glutamine. ATP + L-Glutamate + Ammonia <=> ADP + Orthophosphate + L-Glutamine (R00253, EC 6.3.1.2). Catalysed by glutamine synthetase: GLUL (2752).
* Hydroxypyruvate <=> 2-Hydroxy-3-oxopropanoate (R01394, EC 5.3.1.22). Catalysed by hydroxypyruvate isomerase: HYI (81888).
* D-Glycerate => 2-Phospho-D-glycerate. D-Glycerate + ATP <=> 2-Phospho-D-glycerate + ADP (R08572, EC 2.7.1.165). Catalysed by glycerate 2-kinase: GLYCTK (132158).
* Acetate => Acetyl-CoA. ATP + Acetate + CoA <=> AMP + Diphosphate + Acetyl-CoA (R00235, EC 6.2.1.1). Catalysed by acetyl-CoA synthetase: ACSS2 (55902), ACSS1 (84532).
* 4-Hydroxy-2-oxoglutarate <=> Pyruvate + Glyoxylate (R00470, EC 4.1.3.16). Catalysed by 4-hydroxy-2-oxoglutarate aldolase: HOGA1 (112817).
* N-Formylderivatives => Formate. L-Formylkynurenine + H2O <=> Formate + L-Kynurenine (R01959, EC 3.5.1.9). Catalysed by arylformamidase: AFMID (125061).

Compounds on the reference map, across all species
Oxygen; CO2; Ammonia; Pyruvate; Acetyl-CoA; L-Glutamate; 2-Oxoglutarate; Hydrogen peroxide; Acetate; Oxaloacetate; Glycine; Succinate; Glyoxylate; L-Aspartate; Formate; L-Glutamine; L-Serine; Succinyl-CoA; Propanoyl-CoA; Glycerone phosphate; Butanoyl-CoA; (S)-Malate; Citrate; Glycolate; Hydroxypyruvate; 3-Phospho-D-glycerate; Oxalate; D-Glycerate; Glycolaldehyde; Isocitrate; Oxalyl-CoA; Acetoacetyl-CoA; cis-Aconitate; meso-Tartaric acid; 2-Phospho-D-glycerate; (S)-Methylmalonyl-CoA; Formyl-CoA; Crotonoyl-CoA; Pentanoyl-CoA; (R,R)-Tartaric acid; Dihydroxyfumarate; 2-Phosphoglycolate; 4-Hydroxy-2-oxoglutarate; 2-Hydroxy-3-oxopropanoate; D-Ribulose 1,5-bisphosphate; (R)-Methylmalonyl-CoA; Ethylene glycol; Mesaconate; 3-Ethylmalate; 3-Oxalomalate; 3-Propylmalate; Formyl phosphate; 2-Hydroxy-3-oxoadipate; 2-Hydroxy-3-oxosuccinate; trans-2,3-Epoxysuccinate; (R)-3-Hydroxybutanoyl-CoA; L-threo-3-Methylaspartate; L-Malyl-CoA; Iminoaspartate; L-erythro-3-Methylmalyl-CoA; 2-Methylfumaryl-CoA; N-Formylderivatives; (2S)-Ethylmalonyl-CoA; (2S)-Methylsuccinyl-CoA; D-erythro-3-Hydroxyaspartate; (2R)-Ethylmalonyl-CoA; D-Ribulose 1-phosphate

Modules complete in this genome
* Propanoyl-CoA metabolism, propanoyl-CoA => succinyl-CoA (M00741)
* Glycine cleavage system (M00621)

Drugs
* Lumasiran (USAN/INN); Lumasiran sodium

Related pathways
* Glycolysis / Gluconeogenesis; Citrate cycle (TCA cycle); Pentose phosphate pathway; Ascorbate and aldarate metabolism; Fatty acid degradation; Purine metabolism; Alanine, aspartate and glutamate metabolism; Glycine, serine and threonine metabolism; Cysteine and methionine metabolism; Pyruvate metabolism; Vitamin B6 metabolism; Nitrogen metabolism

References
* Njau RK et al. Novel beta-hydroxyacid dehydrogenases in Escherichia coli and Haemophilus influenzae. J Biol Chem 275:38780-6 (2000) doi:10.1074/jbc.M007432200
* Zarzycki J et al. Mesaconyl-coenzyme A hydratase, a new enzyme of two central carbon metabolic pathways in bacteria. J Bacteriol 190:1366-74 (2008) doi:10.1128/JB.01621-07
* Erb TJ et al. Ethylmalonyl-CoA mutase from Rhodobacter sphaeroides defines a new subclade of coenzyme B12-dependent acyl-CoA mutases. J Biol Chem 283:32283-93 (2008) doi:10.1074/jbc.M805527200
* Coschigano KT et al. Arabidopsis gls mutants and distinct Fd-GOGAT genes. Implications for photorespiration and primary nitrogen assimilation. Plant Cell 10:741-52 (1998) PMID:9596633
* Masclaux-Daubresse C et al. Glutamine synthetase-glutamate synthase pathway and glutamate dehydrogenase play distinct roles in the sink-source nitrogen cycle in tobacco. Plant Physiol 140:444-56 (2006) doi:10.1104/pp.105.071910
* Khomyakova M et al. A methylaspartate cycle in haloarchaea. Science 331:334-7 (2011) doi:10.1126/science.1196544
* Serrano JA and Bonete MJ. Sequencing, phylogenetic and transcriptional analysis of the glyoxylate bypass operon (ace) in the halophilic archaeon Haloferax volcanii. Biochim Biophys Acta 1520:154-62 (2001) doi:10.1016/S0167-4781(01)00263-9
